Reactions and enzymes of one metabolic pathway
- alcohol dehydrogenase (EC 1.1.1.1) [Homo sapiens ADH1A, ADH1B, ADH1C, ADH6, ADH7, ADH5; Mus musculus Adh1, Adh7, Adh5; Saccharomyces cerevisiae S288C ADH1, ADH2, ADH3, ADH4, ADH5, SFA1; Escherichia coli K-12 yiaY, adhE, adhP, eutG, frmA; Arabidopsis thaliana ADH1, At1g22430, At1g22440, At1g32780, At1g64710, At4g22110, At5g24760, At5g42250, ADH2]; carbonyl reductase (NADPH) (EC 1.1.1.184) [Homo sapiens CBR1, CBR3, DHRS4; Mus musculus Cbr1, Cbr2, Cbr3, Dhrs4]; alcohol dehydrogenase (NADP+) (EC 1.1.1.2) [Homo sapiens AKR1A1, AKR7A3; Mus musculus Akr1a1; Saccharomyces cerevisiae S288C ADH6, ADH7, YPR1; Escherichia coli K-12 ahr, dkgA, dkgB, gpr, yahK, yeaE, yqhD]; aldose reductase (EC 1.1.1.21) [Homo sapiens AKR1B1; Mus musculus Akr1b7, Akr1b8, Akr1b1; Saccharomyces cerevisiae S288C GRE3]; cyclohexanol dehydrogenase (EC 1.1.1.245); 3-methylbutanal reductase (EC 1.1.1.265) [Saccharomyces cerevisiae S288C GRE2]; geraniol dehydrogenase (NAD+) (EC 1.1.1.347); D-xylose reductase (NADPH) (EC 1.1.1.431) [Saccharomyces cerevisiae S288C GRE3]; glycerol dehydrogenase (EC 1.1.1.6) [Escherichia coli K-12 gldA]; alcohol dehydrogenase [NAD(P)+] (EC 1.1.1.71) [Homo sapiens CBR1; Mus musculus Cbr1]; octanol dehydrogenase (EC 1.1.1.73); aryl-alcohol dehydrogenase (EC 1.1.1.90) [Homo sapiens ADH1B, ADH1C]; (S)-limonene 6-monooxygenase (EC 1.14.14.51) [Homo sapiens CYP2C9, CYP2C19]; aldehyde dehydrogenase [NAD(P)+] (EC 1.2.1.5) [Homo sapiens ALDH3A1, ALDH3B1; Mus musculus Aldh3a1, Aldh3b1; Saccharomyces cerevisiae S288C ALD4]: an aromatic alcohol + NAD+ = an aromatic aldehyde + NADH + H+
   note: general reaction; This is a specific instance of the generic reaction with EC 1.1.1.90 .; natural substrates
   ids: KEGG R01487,R01763; MetaCyc ARYL-ALCOHOL-DEHYDROGENASE-RXN,BENZYL-ALC-DEHYDROGENASE-RXN; SABIO-RK 1862; BRENDA BR36722,BS165076_WOP
-  (EC 1.14.13); toluene methyl-monooxygenase (EC 1.14.15.26): toluene + O2 + 2 reduced ferredoxin [iron-sulfur] cluster + 2 H+ = benzyl alcohol + 2 oxidized ferredoxin [iron-sulfur] cluster + H2O
   note: Oxidized ferredoxin is re-reduced by NADH (see R05875); natural substrates, generic, protein
   ids: KEGG R02550; MetaCyc TOLUENE-SIDE-CHAIN-MONOOXYGENASE-RXN; BRENDA BR52308
- aminobutyraldehyde dehydrogenase (EC 1.2.1.19) [Homo sapiens ALDH1A1, ALDH9A1, ALDH2; Mus musculus Aldh1a1, Aldh9a1, Aldh2; Escherichia coli K-12 patD, puuC; Arabidopsis thaliana ALDH10A8, ALDH10A9]; succinate-semialdehyde dehydrogenase (NAD+) (EC 1.2.1.24) [Homo sapiens ALDH2, ALDH5A1; Mus musculus Aldh2, Aldh5a1; Escherichia coli K-12 puuC; Arabidopsis thaliana ALDH5F1]; benzaldehyde dehydrogenase (NAD+) (EC 1.2.1.28) [Homo sapiens ALDH1A1, ALDH1B1, ALDH3A1, ALDH3B1; Mus musculus Aldh1a1, Aldh1b1, Aldh3a1, Aldh3b1; Bacillus subtilis subsp. subtilis str. 168 yfmT]; aryl-aldehyde dehydrogenase (EC 1.2.1.29); aldehyde dehydrogenase (NAD+) (EC 1.2.1.3) [Homo sapiens ALDH1A1, ALDH1B1, ALDH3A2, ALDH3B2, ALDH7A1, ALDH9A1, ALDH2; Mus musculus Aldh1a1, Aldh1a7, Aldh1b1, Aldh3a2, Aldh3b2, Aldh3b3, Aldh7a1, Aldh9a1, Aldh2; Saccharomyces cerevisiae S288C ALD2, ALD3, HFD1; Arabidopsis thaliana ALDH22A1, ALDH2B4, ALDH2B7, ALDH2C4, ALDH3F1, ALDH3H1, ALDH3I1, ALDH7B4; Bacillus subtilis subsp. subtilis str. 168 ywdH, aldX, dhaS, aldY]; L-aminoadipate-semialdehyde dehydrogenase (EC 1.2.1.31) [Homo sapiens ALDH7A1; Mus musculus Aldh7a1; Saccharomyces cerevisiae S288C LYS2]; retinal dehydrogenase (EC 1.2.1.36) [Homo sapiens ALDH1A1, ALDH1A2, ALDH1A3, ALDH1B1, ALDH2; Mus musculus Aldh1a1, Aldh1a2, Aldh1a3, Aldh1b1, Aldh2]; long-chain-aldehyde dehydrogenase (EC 1.2.1.48) [Homo sapiens ALDH3B1, ALDH3B2; Mus musculus Aldh3b1, Aldh3b2]; aldehyde dehydrogenase [NAD(P)+] (EC 1.2.1.5) [Homo sapiens ALDH3A1, ALDH3B1; Mus musculus Aldh3a1, Aldh3b1; Saccharomyces cerevisiae S288C ALD4]; 4-hydroxybenzaldehyde dehydrogenase (NAD+) (EC 1.2.1.64) [Saccharomyces cerevisiae S288C HFD1]; salicylaldehyde dehydrogenase (EC 1.2.1.65); vanillin dehydrogenase (EC 1.2.1.67) [Bacillus subtilis subsp. subtilis str. 168 yfmT]; fluoroacetaldehyde dehydrogenase (EC 1.2.1.69); aldehyde ferredoxin oxidoreductase (EC 1.2.7.5); alcohol dehydrogenase (EC 1.1.1.1) [Homo sapiens ADH1A, ADH1B, ADH1C, ADH6, ADH7, ADH5; Mus musculus Adh1, Adh7, Adh5; Saccharomyces cerevisiae S288C ADH1, ADH2, ADH3, ADH4, ADH5, SFA1; Escherichia coli K-12 yiaY, adhE, adhP, eutG, frmA; Arabidopsis thaliana ADH1, At1g22430, At1g22440, At1g32780, At1g64710, At4g22110, At5g24760, At5g42250, ADH2]: an aromatic aldehyde + NAD+ + H2O = an aromatic acid + NADH + H+
   note: general reaction; natural substrates
   ids: KEGG R01419,R01486; MetaCyc ARYL-ALDEHYDE-DEHYDROGENASE-RXN,BENZALDEHYDE-DEHYDROGENASE-NAD+-RXN; SABIO-RK 1606; BRENDA BR29397,BR36777
Gene names in square brackets are Swiss-Prot proteins with that EC number.

Pathway: toluene degradation to benzoate (MetaCyc pathway; reactions matched in BKMS-react)